Drug group: Forodesine
KEGG drug group DG01392

Members:
  D06596  Forodesine (USAN/INN)
  D04245  Forodesine hydrochloride (JAN/USAN)  <JP>
